MNXR167444: reaction in the MetaNetX namespace

Reaction: 1-octadecanoyl-2-(5Z,8Z,11Z,14Z)-eicosatetraenoyl-3-(9Z)-octadecenoyl-sn-glycerol + CoA = (9Z)-octadecenoyl-CoA + 1-octadecanoyl-2-(5Z,8Z,11Z,14Z-eicosatetraenoyl)-sn-glycerol
Mass and charge balanced.
Compounds:
- 1-octadecanoyl-2-(5Z,8Z,11Z,14Z)-eicosatetraenoyl-3-(9Z)-octadecenoyl-sn-glycerol (MNXM135437; chebi:75729), C59H104O6, charge 0, SMILES CCCCC/C=C\C/C=C\C/C=C\C/C=C\CCCC(=O)O[C@@H](COC(=O)CCCCCCC/C=C\CCCCCCCC)COC(=O)CCCCCCCCCCCCCCCCC
- CoA (MNXM727276; chebi:57287), C21H32N7O16P3S, charge -4, SMILES CC(C)(COP(=O)([O-])OP(=O)([O-])OC[C@H]1O[C@@H](N2C=NC3=C2N=CN=C3N)[C@H](O)[C@@H]1OP(=O)([O-])[O-])[C@@H](O)C(=O)NCCC(=O)NCCS
- (9Z)-octadecenoyl-CoA (MNXM1364155; chebi:57387), C39H64N7O17P3S, charge -4, SMILES CCCCCCCC/C=C\CCCCCCCC(=O)SCCNC(=O)CCNC(=O)[C@H](O)C(C)(C)COP(=O)([O-])OP(=O)([O-])OC[C@H]1O[C@@H](N2C=NC3=C2N=CN=C3N)[C@H](O)[C@@H]1OP(=O)([O-])[O-]
- 1-octadecanoyl-2-(5Z,8Z,11Z,14Z-eicosatetraenoyl)-sn-glycerol (MNXM49525; chebi:75728), C41H72O5, charge 0, SMILES CCCCC/C=C\C/C=C\C/C=C\C/C=C\CCCC(=O)O[C@@H](CO)COC(=O)CCCCCCCCCCCCCCCCC

The same reaction in each source database:
- Rhea 38307: 1-octadecanoyl-2-(5Z,8Z,11Z,14Z-eicosatetraenoyl)-sn-glycerol + (9Z)-octadecenoyl-CoA = 1-octadecanoyl-2-(5Z,8Z,11Z,14Z)-eicosatetraenoyl-3-(9Z)-octadecenoyl-sn-glycerol + CoA
